Squaramide-containing Artifical Ion Transporter Superfamily (Transporter Classification Database)

Members of this superfamily of man-made (artificial) compounds, all contain squaramide and transport anions, but one functions as a channel (1.D.197), and one functions as a carrier (2.B.88). Their inclusion in this superfamily is based on the presence of the same chemical group in the transporting compounds and not on protein phylogeny.
1.D.197 - The Squaramide-based Anionophore (SbA) Family
2.B.88 - The Squaramide/ortho-Phenylene bis-Urea-Anion Transporter (S/oPbU-AT) Family